iAM_Pc455: Transport, cytosol
Organism: Plasmodium cynomolgi strain B
1 reaction.
The model file names no subsystems; reactions are grouped by the subsystem or pathway that their identifiers have in BiGG, VMH, KEGG or MetaCyc, so a group may be only a fragment of its pathway.

- S-Adenosyl-L-homocysteine [chloroplast] ⇌ S-Adenosyl-L-homocysteine [cytosol]. AHCYS transport, no gene assigned.